Organism: Homo sapiens
Source: UbiBrowser, known E3 ligase substrates

Substrates (7):
- IRS1 (insulin receptor substrate 1): PMID 22199232
- IRS2 (insulin receptor substrate 2): PMID 22199232
- JAK1 (Janus kinase 1): PMID 32532301
- JAK2 (Janus kinase 2): PMID 11278610
- LYN (LYN proto-oncogene, Src family tyrosine kinase): PMID 17905674
- RELA (RELA proto-oncogene, NF-kB subunit)
- VAV1 (vav guanine nucleotide exchange factor 1): PMID 10747851

E3 family: SOCS_VHL_BC-box
E3 ubiquitin ligase: SOCS1 (suppressor of cytokine signaling 1)
